Reaction: N-acetyl-beta-neuraminate (MNXM1106047) + H(+) (MNXM1) + acetate (MNXM26) = N-acetyl-4-O-acetylneuraminate (MNXM1368899) + H2O (WATER)
Mass and charge balanced.

The same reaction in each source database:
- ModelSEED: H2O + N-Acetyl-4-O-acetylneuraminate = Acetate + H+ + N-Acetyl-beta-neuraminate

Names: N-Acetyl-4-O-acetylneuraminate 4-O-acetylhydrolase; R08600; sialate O-acetylesterase
EC numbers: 3.1.1.53 (sialate O-acetylesterase)
Source identifiers: ModelSEED rxn15760
MetaNetX MNXR173572
